EC 1.14.17.3: peptidylglycine monooxygenase

Other names: PAM; peptidyl alpha-amidating enzyme; peptidylglycine 2-hydroxylase; peptidylglycine alpha-amidating monooxygenase
Class: Oxidoreductases (EC 1.-.-.-) > Acting on paired donors, with incorporation or reduction of molecular oxygen. The oxygen incorporated need not be derived from O2 (EC 1.14.-.-) > With reduced ascorbate as one donor, and incorporation of one atom of oxygen (EC 1.14.17.-)
Reaction catalysed:
- a [peptide]-C-terminal glycine + 2 L-ascorbate + O2 = a [peptide]-C-terminal (2S)-2-hydroxyglycine + 2 monodehydro-L-ascorbate radical + H2O
Rhea reactions: a [peptide]-C-terminal glycine + 2 L-ascorbate + O2 = a [peptide]-C-terminal (2S)-2-hydroxyglycine + 2 monodehydro-L-ascorbate radical + H2O (RHEA:21452)
Comments:
- A copper protein.
- The enzyme binds two copper ions with distinct roles during catalysis.
- Peptidylglycines with a neutral amino acid residue in the penultimate position are the best substrates for the enzyme.
- The product is unstable and dismutates to glyoxylate and the corresponding desglycine peptide amide, a reaction catalyzed by EC 4.3.2.5.
- In mammals, the two activities are part of a bifunctional protein.
- Involved in the final step of biosynthesis of alpha-melanotropin and related biologically active peptides.
Cofactors recorded on its proteins: Cu(2+) (9), Zn(2+) (7)

Swiss-Prot proteins (9 in 7 organisms):
- Bos taurus (Bovine): PAM (P10731)
- Caenorhabditis elegans: pamn-1 (P83388), pghm-1 (Q95XM2)
- Drosophila melanogaster (Fruit fly): Phm (O01404)
- Homo sapiens (Human): PAM (P19021)
- Mus musculus (Mouse): Pam (P97467)
- Rattus norvegicus (Rat): Pam (P14925)
- Xenopus laevis (African clawed frog): pam-a (P08478), pam-b (P12890)
